Receptor: MVK
Organism: Homo sapiens
Protein name: Mevalonate kinase

Ligands in cell-cell communication lists:
- Dimethylallylpyrophosphate: listed by MEBOCOST; metabolite enzyme
- Farnesyl pyrophosphate: listed by MEBOCOST; metabolite enzyme
- Geranyl-PP: listed by MEBOCOST; metabolite enzyme
- Geranylgeranyl-PP: listed by MEBOCOST; metabolite enzyme
- Isopentenyl pyrophosphate: listed by MEBOCOST; metabolite enzyme